Left side:
- ilicicolin A epoxide [ilicicolin A epoxide(1−)]: CHEBI:146155; formula C23H30ClO4, charge -1; SMILES C/C(=C\Cc1c([O-])c(Cl)c(C)c(C=O)c1O)CC/C=C(\C)CC[C@@H]1OC1(C)C
Right side:
- ilicicolin C [ilicicolin C(1−)]: CHEBI:146156; formula C23H30ClO4, charge -1; SMILES C/C(=C\Cc1c([O-])c(Cl)c(C)c(C=O)c1O)CC[C@@]1(C)[C@H](C)CCC(=O)[C@@H]1C
Reaction SMILES (left to right): CC1=C(C=O)C(O)=C(C/C=C(\C)CC/C=C(\C)CC[C@@H]2OC2(C)C)C([O-])=C1Cl>>CC1=C(Cl)C([O-])=C(C/C=C(\C)CC[C@@]2(C)[C@H](C)CCC(=O)[C@@H]2C)C(O)=C1C=O
Status: approved, chemically balanced.

Enzymes curated in Swiss-Prot (1 proteins, 1 organisms):
- Acremonium egyptiacum (Oospora egyptiaca): ascF, Terpene cyclase ascF (A0A455RAK9; physiological direction left-to-right; experimental; PMID:30952781)

Literature: PMID:30952781

These participants make up RHEA:63096: ilicicolin A epoxide = ilicicolin C
